Organism: Homo sapiens
Cofactors: 4 Zinc
EC: 1.1.1.1
Copies in the complex: 2

Reactions catalysed
Ethanol + NAD => Acetaldehyde + NADH + Hydrogen Ion
Aldophosphamide => Alcophosphamide
Hydroxycelecoxib => Carboxycelecoxib

Enzyme or complex: Alcohol dehydrogenase 1B (ADH1B, UniProt P00325)